argatroban
Mus musculus, Comparative Toxicogenomics Database, MeSH C031942

Interactions in context:
- argatroban inhibits the reaction [Dietary Fats results in increased expression of ACTA2 protein] (PMID 22841818)
- argatroban inhibits the reaction [Dietary Fats results in increased expression of ADGRE1 mRNA] (PMID 22841818)
- argatroban inhibits the reaction [Dietary Fats results in increased expression of CCL2 mRNA] (PMID 22841818)
- argatroban inhibits the reaction [Dietary Fats results in increased expression of CCL2 protein] (PMID 22841818)
- argatroban inhibits the reaction [Dietary Fats results in increased expression of CD68 mRNA] (PMID 22841818)
- argatroban inhibits the reaction [Dietary Fats results in increased expression of COL1A1 mRNA] (PMID 22841818)
- argatroban affects the reaction [Dietary Fats results in increased expression of CXCL2 mRNA] (PMID 22841818)
- argatroban inhibits the reaction [Dietary Fats results in increased expression of F2 protein] (PMID 22841818)
- argatroban inhibits the reaction [Dietary Fats results in increased expression of ICAM1 mRNA] (PMID 22841818)
- argatroban inhibits the reaction [[LDLR gene mutant form results in increased susceptibility to Dietary Fats] which results in increased abundance of Cholesterol] (PMID 22841818)
- argatroban inhibits the reaction [[LDLR gene mutant form results in increased susceptibility to Dietary Fats] which results in increased abundance of Triglycerides] (PMID 22841818)
- argatroban inhibits the reaction [Dietary Fats results in increased expression of TIMP1 mRNA] (PMID 22841818)
